RIPK1-mediated regulated necrosis

Organism: Homo sapiens
Source: Reactome R-HSA-5213460; GO: necroptotic process (GO:0070266)

Receptor-interacting serine/threonine-kinase protein 1 (RIPK1) and RIPK3-dependent necrosis is called necroptosis or programmed necrosis. The kinase activities of RIPK1 and RIPK3 are essential for the necroptotic cell death in human, mouse cell lines and genetic mice models (Cho YS et al. 2009; He S et al. 2009, 2011; Zhang DW et al. 2009; McQuade T et al. 2013; Newton et al. 2014). The initiation of necroptosis can be stimulated by the same death ligands that activate extrinsic apoptotic signaling pathway, such as tumor necrosis factor (TNF) alpha, Fas ligand (FasL), and TRAIL (TNF-related apoptosis-inducing ligand) or toll like receptors 3 and 4 ligands (Holler N et al. 2000; He S et al. 2009; Feoktistova M et al. 2011; Voigt S et al. 2014). In contrast to apoptosis, necroptosis represents a form of cell death that is optimally induced when caspases are inhibited (Holler N et al. 2000; Hopkins-Donaldson S et al. 2000; Sawai H 2014). Specific inhibitors of caspase-independent necrosis, necrostatins, have recently been identified (Degterev A et al. 2005, 2008). Necrostatins have been shown to inhibit the kinase activity of RIPK1 (Degterev A et al. 2008). Importantly, cell death of apoptotic morphology can be shifted to a necrotic phenotype when caspase 8 activity is compromised, otherwise active caspase 8 blocks necroptosis by the proteolytic cleavage of RIPK1 and RIPK3 (Kalai M et al. 2002; Degterev A et al. 2008; Lin Y et al. 1999; Feng S et al. 2007). When caspase activity is inhibited under certain pathophysiological conditions or by pharmacological agents, deubiquitinated RIPK1 is engaged in physical and functional interactions with the cognate kinase RIPK3 leading to formation of necrosome, a necroptosis-inducing complex consisting of RIPK1 and RIPK3 (Sawai H 2013; Moquin DM et al. 2013; Kalai M et al. 2002; Cho YS et al. 2009, He S et al. 2009, Zhang DW et al. 2009). Within the necrosome RIPK1 and RIPK3 bind to each other through their RIP homotypic interaction motif (RHIM) domains. The RHIMs can facilitate RIPK1:RIPK3 oligomerization, allowing them to form amyloid-like fibrillar structures (Li J et al. 2012; Mompean M et al. 2018). RIPK3 in turn interacts with mixed lineage kinase domain-like protein (MLKL) (Sun L et al. 2012; Zhao J et al. 2012; Murphy JM et al. 2013; Chen W et al. 2013). The precise mechanism of MLKL activation by RIPK3 is incompletely understood and may vary across species (Davies KA et al. 2020). Mouse MLKL activation relies on transient engagement of RIPK3 to facilitate phosphorylation of the pseudokinase domain (Murphy JM et al. 2013; Petrie EJ et al. 2019a), while it appears that stable recruitment of human MLKL by necrosomal RIPK3 is an additional crucial step in human MLKL activation (Davies KA et al. 2018; Petrie EJ et al. 2018, 2019b). RIPK3-mediated phosphorylation is thought to initiate MLKL oligomerization, membrane translocation and membrane disruption (Sun L et al. 2012; Wang H et al. 2014; Petrie EJ et al. 2020; Samson AL et al. 2020). Studies in human cell lines suggest that upon induction of necroptosis MLKL shifts to the plasma membrane and membranous organelles such as mitochondria, lysosome, endosome and ER (Wang H et al. 2014), but it is trafficking via a Golgi-microtubule-actin-dependent mechanism that facilitates plasma membrane translocation, where membrane disruption causes death (Samson AL et al. 2020). The mechanisms of necroptosis regulation and execution downstream of MLKL remain elusive. The precise oligomeric form of MLKL that mediates plasma membrane disruption has been highly debated (Cai Z et al. 2014; Chen X et al. 2014; Dondelinger Y et al. 2014; Wang H et al. 2014; Petrie EJ et al. 2017, 2018; Samson AL et al. 2020 ). However, microscopy data revealed that MLKL assembles into higher molecular weight species upon cytoplasmic necrosomes within human cells, and upon phosphorylation by RIPK3, MLKL is trafficked to the plasma membrane (Samson AL et al. 2020). At the plasma membrane, phospho-MLKL forms heterogeneous higher order assemblies, which are thought to permeabilize cells, leading to release of DAMPs to invoke inflammatory responses. MLKL also exerts non-necroptotic functions such as regulation of endosomal trafficking or MLKL-induced activation of the NLRP3 inflammasome (Yoon S et al. 2017; Shlomovitz I et al. 2020; Yoon S et al. 2022). While RIPK1, RIPK3 and MLKL are the core signaling components in the necroptosis pathway, many additional molecules have been proposed to positively and negatively tune the signaling pathway. Currently, this picture is evolving rapidly as new modulators continue to be discovered.
The Reactome module describes MLKL-mediated necroptotic events on the plasma membrane.
Evidence (PubMed): 24452471, 19524513, 24098568, 34750357, 30509860, 23410748, 10521396, 11101870, 32561730, 22123964, 18408713, 32561735, 24507727, 24557836, 24703947, 22421439, 29681455, 24773756, 27999433, 16408008, 12181749, 22265413, 32234780, 34999730, 23612963, 31553902, 19524512, 19498109, 21737330, 31712266, 28666573, 17644308, 10969767, 24012422, 29445128, 24059293

Parent pathway: Regulated Necrosis
Contains the pathways:
- Regulation of necroptotic cell death

Steps in order:

Step 1. RIPK3 binds RIPK1
Inputs: RIPK3 + RIPK1
Outputs: RIPK1:RIPK3
Takes place in: cytosol
Positive regulators: DISC:procaspase-8:FLIP(S) [plasma membrane]
Inhibitors (-): Ub-K55,363-RIPK3:CHIP (active unit: STUB1:STUB1) | BIRC2,3,4 | OGT | DISC:procaspase-8:FLIP(L) [plasma membrane] | active caspase-8 | RIR1(1-1137)
Necroptosis is a regulated form of necrotic cell death that is mediated by receptor-interacting serine/threonine-protein kinase 1 (RIPK1), RIPK3 and mixed-lineage kinase domain-like protein (MLKL). The initiation of necroptosis can be stimulated by the same death ligands that activate apoptosis, such as tumor necrosis factor (TNF) alpha, Fas ligand (FasL), and TRAIL (TNF-related apoptosis-inducing ligand) or ligands for toll like receptors 3 (TLR3) and TLR4 (Holler N et al. 2000; He S et al. 2009; Feoktistova M et al. 2011; Voigt S et al. 2014). In contrast to apoptosis, however, necroptosis is optimally induced when caspases are inhibited (Holler N et al. 2000; Sawai H 2014). Otherwise active caspase 8 (CASP8) blocks necroptosis by the proteolytic cleavage of RIPK1 and RIPK3 (Kalai M et al. 2002; Degterev A et al. 2008; Feng S et al. 2007). When CASP8 activity is inhibited under certain pathophysiological conditions or by pharmacological agents, RIPK1 is engaged in physical and functional interactions with its homolog RIPK3 leading to formation of the necrosome, a cytosolic necroptosis-inducing complex consisting of RIPK1 and RIPK3 (Sawai H 2013; Moquin DM et al. 2013; Kalai M et al. 2002; He S et al. 2009, Zhang DW et al. 2009). RIPK3 was found to be essential for necroptosis (He S et al. 2009; Cho YC et al. 2009; Zhang DW et al. 2009). Embryonic fibroblasts from RIPK3 knockout mice were resistant to necrosis induced by TNF or during virus infection (He S et al. 2009; Cho YC et al. 2009). RIPK3-/- mice exhibited severely impaired vaccinia virus (VV)-induced tissue necrosis, inflammation, and control of viral replication (Cho YC et al. 2009). RIPK3 knockout animals were devoid of inflammation inflicted tissue damage in an acute pancreatitis model (He S et al. 2009). Further, RIPK3 knockdown in the human colorectal adenocarcinoma (HT-29) cell line, that stably expressed a shRNA targeting RIPK3, led to blockage of TNF-alpha, TRAIL or FAS-induced pronecrotic signaling pathway (He S et al. 2009). Knockdown of RIPK3 in human keratinocyte HaCaT cells blocked TLR3-mediated necroptosis without affecting the apoptotic response. Moreover, overexpression of RIPK3 in human epithelial carcinoma (HeLa) cells led to increased caspase-independent TLR3-induced cell death in the absence of inhibitors of apoptosis (IAPs) (Feoktistova M et al. 2011). Within the necrosome RIPK1 and RIPK3 bind to each other through their RIP homotypic interaction motif (RHIM) domains (Sun X et al. 2002; Li J et al. 2012; Mompean M et al. 2018). The RHIMs can facilitate RIPK1:RIPK3 oligomerization, allowing them to form amyloid-like fibrillar structures (Li J et al. 2012; Mompean M et al. 2018). RIPK1 serves as a scaffold to enable RIPK3 to assemble into homooligomers. Owing to the size and the toxicity arising from overexpressing RIPK1 and RIPK3 in cells, this has been problematic to study in detail. The underlying mechanism is still debated, but RIPK3 transphosphorylation is believed to be crucial for MLKL activation (Orozco S et al. 2014; Cook WD et al. 2014). Necroptosis is a tightly regulated process. The balance between caspase-dependent apoptosis and RIPK-dependent necroptosis was found to depend on the levels of CASP8 and cellular FADD-like interleukin-1 beta converting enzyme (FLICE)-inhibitory protein (cFLIP, encoded by the CFLAR gene) (Feoktistova M et al. 2011). cFLIP exists in two main isoforms: long cFLIP(L) and short cFLIP(S) forms. cFLIP(L) (CFLAR) prevented apoptosis and necroptosis, whereas FLIP(S) inhibited apoptosis but promoted necroptosis (Feoktistova M et al. 2011; Dillon CP et al. 2012). A blockage of CASP8 activity in the presence of viral FLIP-like protein was found to switch signaling to necrotic cell death (Sawai H 2013). Cell level of free active RIPK1 can be controlled by targeting RIPK1 for proteasomal degradation via K48-linked polyubiquitination mediated by baculoviral IAP repeat containing proteins BIRC2 and BIRC3 (also known as cellular inhibitor of apoptosis proteins cIAP1 and cIAP2) (Varfolomeev E et al, 2008; Bertrand MJM et al. 2008; Tenev T et al. 2011). The carboxyl terminus of Hsp70-interacting protein (CHIP or STUB1) was shown to negatively regulate necroptosis by ubiquitylation-mediated degradation of RIPK3 (Seo J et al. 2016). Further, O-linked β-N-acetylglucosamine (O-GlcNAc) transferase (OGT) was found to prevent necroptosis by suppressing RIPK3 activity (Li X et al. 2019; Zhang B et al. 2019). During infection in human cells, herpes simplex virus (HSV)-1 and HSV-2 can modulate cell death pathways using the large subunit (R1) of viral ribonucleotide reductase (RIR1 or UL39). Viral RIR1 blocked necroptosis in infected human cells by interactions with RIPK1, RIPK3 and CASP8 (Guo H et al. 2015; Mocarski ES et al. 2015).
This Reactome event shows RHIM-dependent interaction of RIPK1 and RIPK3.
Where:
  RIPK1:RIPK3 = complex of RIPK3, RIPK1
  DISC:procaspase-8:FLIP(S) = complex of DISC:procaspase-8, CLARP2 (CFLAR)
  DISC:procaspase-8 = complex of DISC, CASP8(1-479)
  DISC = any of FASL:FAS Receptor Trimer:FADD, TRADD:TRAF2:RIPK1:FADD, TNFSF10:TNFRSF10A,B:FADD
  FASL:FAS Receptor Trimer:FADD = complex of FASL:FAS Receptor Trimer, 2 FADD
  FASL:FAS Receptor Trimer = complex of 3 FASL:FAS Receptor monomer
  FASL:FAS Receptor monomer = complex of FASLG(1-281), FAS
  TRADD:TRAF2:RIPK1:FADD = complex of TRAF2:TRADD:RIPK1, 2 FADD
  TRAF2:TRADD:RIPK1 = complex of 3 TRAF2, RIPK1, 3 TRADD
  TNFSF10:TNFRSF10A,B:FADD = complex of TNFSF10:TNFRSF10A,B Trimer, 2 FADD
  TNFSF10:TNFRSF10A,B Trimer = complex of 3 TRAIL:DR4,5
  TRAIL:DR4,5 = complex of DR4,DR5, TNFSF10
  DR4,DR5 = any of TNFRSF10A, TNFRSF10B
  Ub-K55,363-RIPK3:CHIP = complex of Ub-K55,363-RIPK3, STUB1:STUB1
  Ub-K55,363-RIPK3: with ubiquitinylated lysine at 363, ubiquitinylated lysine at 55
  STUB1:STUB1 = complex of 2 STUB1
  BIRC2,3,4 = any of BIRC2, BIRC3, XIAP
  DISC:procaspase-8:FLIP(L) = complex of DISC:procaspase-8, CFLAR(1-480)
  active caspase-8 = complex of 2 Caspase-8 dimer
  Caspase-8 dimer = complex of CASP8(385-479), CASP8(217-374)
Evidence (PubMed): 24098568, 19524513, 25819165, 11734559, 23410748, 24902904, 22675671, 11101870, 24902899, 22817896, 18408713, 31672932, 24507727, 29681455, 24773756, 25674983, 21737329, 12181749, 18570872, 30770249, 18621737, 26900751, 19524512, 21737330, 19498109, 17644308
Leads to: step 2, step 3

Step 2. RIPK1 is phosphorylated
Inputs: RIPK1:RIPK3 + ATP
Outputs: ADP + p-S-RIPK1:RIPK3
Takes place in: cytosol
Catalysed by: RIPK1:RIPK3, protein serine/threonine kinase activity (active unit: RIPK1) (EC 2.7.11.-)
Inhibitors (-): RIPK1:RIPK3:sorafenib, ponatinib, pazopanib (active unit: sorafenib)
RIPK1 interaction with RIPK3 further potentiates their kinase activation through autophosphorylation and/or cross-phosphorylation (Cho YS et al. 2009). The kinase function of RIPK1 and RIPK3 is thought to stabilize RIPK1:RIPK3 association within the pronecrotic complex.
Reconstitution of RIPK1-deficient human Jurkat cells with mutated kinase-inactive RIPK1 or RIPK1 lacking the N-terminal serine/threonine kinase domain did not trigger FASL-induced necrotic cell death (Holler N et al. 2000). Similarly, mutations in the kinase domain and RIP homotypic interaction motif (RHIM) of RIPK1 also abolished the RIPK1-mediated rescue of tumor necrosis factor (TNF)/zVAD-fmk-induced regulated necrosis in RIPK1-deficient Jurkat cells (Cho YS et al. 2009). Furthermore, the results of structural and mutagenesis studies using necrostatins, which inhibit RIPK1 kinase activity by targeting the kinase domain, revealed that the N-terminal kinase domain of RIPK1 is required for propagating the pronecrotic signal (Degterev A et al. 2008; Cho YS et al. 2009; Xie T et al. 2013). Mass spectroscopy showed that human RIPK1 is phosphorylated within the kinase domain at multiple serine residues, such as Ser14/15, Ser20, Ser161 and Ser166, suggesting that the phosphorylation might regulate RIPK1 kinase activity (Degterev A et al. 2008). Using in vitro cellular systems, two independent studies reported that alanine substitution at Ser161 (S161A) leads to a reduction in RIPK1 kinase activity (Degterev A et al. 2008; McQuade T et al. 2013). RIPK1 autophosphorylation at Ser166 was found to modulate RIPK1 kinase activation (Laurien L et al. 2020). Studies with Ripk1 S166A/S166A knock-in mice revealed that abolishing phosphorylation at S166 prevented the development of RIPK1-mediated inflammatory conditions in vivo in four relevant mouse models of inflammation. Further, abolishing phosphorylation at S166 considerably inhibited RIPK1 kinase activity-dependent cell death downstream of tumor necrosis factor receptor 1 (TNFR1), toll-like receptor 3 (TLR3) and TLR4 in mouse cells isolated from Ripk1 S166A/S166A mice (Laurien L et al. 2020). Phosphorylation of S166 RIPK1 has been established as a biomarker of RIPK1 target engagement (Degterev A et al. 2008; Ofengeim D et al. 2015). The biological role of phosphorylation of individual serine residues in the kinase domain of RIPK1 remains to be further characterized (McQuade T et al. 2013).
RIPK1 is subjected to complex phosphorylation including several events possibly mediated by other kinases such as MAPK-activated protein kinase 2 (MK2) (Dondelinger Y et al. 2016; Jaco I et al. 2017; Delanghe T et al. 2020). S320 and S335 on human RIPK1 (S321 and S336 in mouse RIPK1) were identified as MK2 phosphorylation sites (Jaco I et al. 2017; Menon NB et al. 2017; Dondelinger Y et al. 2017). Transforming growth factor β-activated kinase 1 (TAK1) was also shown to phosphorylate RIPK1 along with TANK binding kinase 1 (TBK1) and I-kappa-B kinase epsilon (IKKε) to prevent TNF-induced necroptosis or to dictate the multiple cell death pathways in mammalian cells (Lafont E et al. 2018; Xu D et al. 2018). In addition, IKKα/IKKβ is also able to phosphorylate RIPK1 in order to block RIPK1-dependent cell death in mouse models of infection and inflammation (Dondelinger Y et al. 2015, 2019). RIPK3 might also regulate RIPK1 phosphorylation in mammalian cells. For instance, RIPK3 was shown to directly phosphorylate RIPK1 when kinase-dead RIPK1 and RIPK3 were co-expressed in human embryonic kidney HEK293 cells, immunoprecipitated, and subjected to an in vitro kinase assay (Sun X et al. 2002; Cho et al. 2009). Importantly, mutation within RHIM motif of RIPK3 abrogated RIPK1 phosphorylation by RIPK3, suggesting that RIPK1 phosphorylation by RIPK3 is dependent on the formation of the RIPK1:RIPK3 complex (Sun X et al. 2002).
Several FDA-approved anticancer drugs, including sorafenib, pazopanib and ponatinib showed anti-necroptotic activity (Fauster A et al. 2015; Martens S et al. 2017; Fulda S 2018). RIPK1 has been identified as the main functional target of pazopanib, while sorafenib and ponatinib directly targeted both RIPK1 and RIPK3 (Fauster A et al. 2015; Najjar M et al. 2015; Martens S et al. 2017).
Where:
  p-S-RIPK1:RIPK3 = complex of RIPK3, p-S166-RIPK1
  p-S166-RIPK1: with O-phospho-L-serine at 166
  RIPK1:RIPK3:sorafenib, ponatinib, pazopanib = complex of sorafenib, ponatinib, RIPK1:RIPK3
  sorafenib, ponatinib = any of AP24534, sorafenib, GW 78603
  AP24534 = ponatinib [Guide to Pharmacology:5890]
  sorafenib = sorafenib [Guide to Pharmacology:5711]
  GW 78603 = pazopanib [Guide to Pharmacology:5698]
Evidence (PubMed): 28661484, 25801024, 30420664, 19524513, 25996294, 30988283, 11734559, 29464983, 30146158, 11101870, 32269263, 19524512, 18408713, 25801023, 26344099, 24059293
Leads to: step 4

Step 3. RIPK3 is phosphorylated
Inputs: 2 ATP + p-S-RIPK1:RIPK3
Outputs: 2 ADP + p-S166-RIPK1:p-S199,227-RIPK3
Takes place in: cytosol
Catalysed by: RIPK1:RIPK3, protein serine/threonine kinase activity (active unit: RIPK1) (EC 2.7.11.-)
Inhibitors (-): RIPK1:RIPK3:sorafenib, ponatinib, pazopanib (active unit: sorafenib)
Necroptosis is a form of regulated necrotic cell death mediated by interaction of receptor-interacting serine/threonine-protein kinase 1 (RIPK1) and RIPK3 via a RIP homotypic interaction motif (RHIM) domain. RIPK1:RIPK3 complex formation further potentiates kinase activation through autophosphorylation and/or transphosphorylation, propagating the pronecrotic signal. RIPK1, RIPK3 and their kinase activities were shown to be essential for necroptosis (Degterev A et al. 2008; Cho YS et al. 2009). A RIPK3 kinase-dead mutant (K50A) was found to function as a dominant negative mutant, which blocked tumor necrosis factor alpha (TNFα)-induced necrotic pathway in human colorectal adenocarcinoma HT-29 cells (He S et al. 2009). Studies in mice expressing catalytically inactive RIPK3 showed that RIPK3 D161N stimulated RIPK1-dependent apoptosis and embryonic lethality in RIPK3 D161N homozygous mice, while K51A knock in mice developed into fertile and immunocompetent adults, suggesting that the kinase activity of RIPK3 determines whether cells die by necroptosis or caspase-8-dependent apoptosis (Mandal P et al. 2014; Newton K et al. 2014; Raju S et al. 2018). Further, differentially tagged constructs of RIPK3 kinase domain (KD) were found to form dimers after their co-expression in human embryonic kidney (HEK) 293T cells, and mutation of residues at the dimer interface impaired dimerization (Raju S et al. 2018). Phosphorylation on the serine residue 227 (S227) of human RIPK3 (S231 and S232 on mouse RIPK3) is thought to mediate recruitment and activation of mixed-lineage kinase domain-like (MLKL), a crucial downstream substrate of RIPK3 in the necrosis pathway (Sun et al. 2012; Chen et al. 2013). The phosphorylation occurs in the αG helix in the C-lobe of the RIPK3 kinase, not the activation loop (Petrie EJ et al. 2019;. Consequently it remains unclear why this would be an activating event and how this would lead to MLKL interaction Although RIPK1 activation is associated with phosphorylation of the RIPK3 activation loop, most studies, however, suggest that RIPK1 does not phosphorylate RIPK3 (Cho YS et al. 2009). Rather, it is thought that active RIPK1 serves as a scaffold to enable RIPK3 to assemble into homooligomers. The precise mechanism of MLKL activation by RIPK3 is incompletely understood and may vary across species (Davies KA et al. 2020). The underlying mechanism is still debated, but the point is that RIPK3 transphosphorylation is crucial for MLKL activation (Cook WD et al. 2014; Orozco S et al. 2014; Mompean M et al. 2018).
FDA-approved anticancer drugs, including sorafenib and ponatinib, showed anti-necroptotic activity (Fauster A et al. 2015; Martens S et al. 2017; Fulda S 2018). These compounds are tyrosine kinase inhibitors (TKI) that directly targeted RIPK3 and RIPK1 and blocked their kinase activity (Fauster A et al. 2015; Martens S et al. 2017; Fulda S 2018). Pazopanib, another multi-targeting TKI, was shown to suppress necroptosis preferentially by targeting RIPK1 (Fauster A et al. 2015).
Where:
  p-S166-RIPK1:p-S199,227-RIPK3 = complex of p-S199,227-RIPK3, p-S166-RIPK1
  p-S199,227-RIPK3: with O-phospho-L-serine at 199, O-phospho-L-serine at 227
Evidence (PubMed): 28661484, 19524513, 25996294, 25459880, 22265413, 11734559, 29464983, 23612963, 24902904, 11101870, 24902899, 19524512, 18408713, 24557836, 29681455, 30131368, 24059293
Leads to: step 4, step 5

Step 4. RIPK1:RIPK3 oligomerizes to form amyloid-like fibrils
Inputs: p-S166-RIPK1:p-S199,227-RIPK3
Outputs: RIP1:RIP3 oligomer
Takes place in: cytosol
Structural studies showed that activation of RIPK3 by RIPK1 involves the formation of a functional hetero-oligomeric amyloidal signaling complex that mediated programmed necrosis (Li J et al. 2012; Mompean M et al. 2018). The RIP homotypic interaction motifs (RHIMs) of RIPK1 and RIPK3 were found to mediate the assembly of these heterodimeric filamentous structures (Li J et al. 2012). RIPK1 was reported to control RIPK3 oligomerization in both postive and negative manners (Orozco S et al. 2014). RIPK3 recruitment to other RIPK3 protomers within this assembly may be favored by allosteric interactions between their kinase domains and activation by autophosphorylation of a site in the C-lobe of their kinase domains (Raju S et al. 2018). Presumably this autophosphorylation leads to an electrostatic repulsion or conformational change that disfavors RIPK3 hetero-oligomer formation to allow RIPK3 to preferentially self-associate within the necrosome complex. Owing to the size and the toxicity arising from overexpressing RIPK1 and RIPK3 in cells, this has been problematic to study in detail. The underlying mechanism is still debated, but RIPK3 transphosphorylation is believed to be crucial for MLKL activation (Orozco S et al. 2014; Cook WD et al. 2014).
Evidence (PubMed): 24902904, 29681455, 24902899, 22817896, 30131368
Leads to: step 5
Leads on, in another pathway, to: SARS-CoV-1 3a binds RIPK1:RIPK3 oligomer (in Microbial modulation of RIPK1-mediated regulated necrosis)

Step 5. RIPK1:RIPK3 oligomer binds MLKL
Inputs: RIP1:RIP3 oligomer + 4 MLKL
Outputs: (RIPK1:RIPK3)oligomer:4xMLKL
Takes place in: cytosol
Exogenous stimuli provoke assembly of the receptor-interacting serine/threonine protein kinase RIPK1:RIPK3 oligomeric complex termed the necrosome, which acts as a platform for recruiting and activating mixed lineage kinase domain-like protein (MLKL), the terminal effector pseudokinase in the necroptotic signaling pathway (Sun L et al. 2012; Zhao J et al. 2012; reviewed by Murphy JM 2020). Mass spectrometry analysis identified MLKL as a necrosome component associated with RIPK3 in a HeLa cell line in which RIPK3 was expressed and caspase-8 was knocked down to induce necrosis in the presence of necrosulfonamide (NSA) (Sun L et al. 2012). NSA was found to specifically block TNFα-induced necroptosis downstream of RIPK3 activation in human colon cancer HT-29 cells, FADD null human T cell leukemia Jurkat cells and other RIPK3-expressing cells (Sun L et al. 2012). Short hairpin (sh) RNA-mediated genetic screens targeting human kinases, phosphatases, genes involved in protein ubiquination also identified MLKL as a key RIPK3 downstream component of TNFα-induced necroptosis in HT-29 cells (Zhao J et al. 2012). Further, MLKL knockout mice and cells derived from MLKL-deficient mice demonstrated the indispensable role of Mlkl in necroptosis (Wu J et al. 2013; Murphy JM et al. 2013). MLKL knockout in human myeloid leukaemia U937cells was shown to abrogate necroptosis, while induced expression of wild-type human MLKL in MLKL-/- U937 cells restored sensitivity to the necroptotic stimulus (Petrie EJ et al. 2018; Davies KA et al. 2020). Knockdown of MLKL by shRNA in HT-29 or gastric cancer MKN45 cells inhibited tumor necrosis factor alpha (TNFα)-induced necroptosis (Sun L et al. 2012; Zhao J et al. 2012; Wang H et al. 2014). The RIPK3 kinase activity is required for interaction and activation of MLKL in necroptosis as kinase-dead RIPK3 mutants were unable to bind MLKL or mediate TNF-induced necroptosis (Zhao J et al. 2012; Murphy JM et al. 2013; Chen W et al. 2013). The precise mechanism of MLKL activation by RIPK3 is incompletely understood and may vary across species (Davies KA et al. 2020). The pseudokinase domain (psKD) of MLKL is known to engage the kinase domain (KD) of RIPK3, stably in the case of the human system (Sun L et al. 2012; Zhao J et al. 2012; Davies KA et al. 2018; Petrie EJ et al. 2018), but transiently in the mouse system (Murphy JM et al. 2013; Chen W et al. 2013; Petrie EJ et al. 2019a). Structural studies of the mouse MLKL pseudokinase domain in complex with the mouse RIPK3 kinase domain revealed juxtaposition of RIPK3 active site next to the pseudoactive site of mouse MLKL for phosphorylation of the latter’s activation loop (Xie T et al. 2013). The KD:psKD complex is governed by extensive lobe-to-lobe interaction interfaces, stabilized by hydrophobic and electrostatic interactions. The C-lobe interface is mediated by mouse RIPK3 autophosphorylated residues. It was observed that F373 of mouse MLKL projects from the αF-αG loop into a cavity adjacent to αG in RIPK3 (Xie T et al. 2013). The structure of the human RIPK3:MLKL complex has not been determined, but its modeling based on the mouse complex suggests that similar interaction may occur, governed by different electrostatic surface potentials (Petrie EJ et al. 2019b). Ala substitution of the equivalent human MLKL residue, F386, abrogated reconstitution of necroptotic signaling in MLKL-/- U937 cells, suggesting more broadly that this C-lobe:C-lobe interaction underpins RIPK3 engagement by MLKL (Petrie EJ et al. 2019b).
MLKL is composed of an amino-terminal four-helix bundle (4HB) domain, a two-helix “brace” region, and a carboxy-terminal pseudokinase domain (Murphy JM et al. 2013; Petrie EJ et al. 2018). The 4HB domain functions as the executioner domain by virtue of its membrane permeabilization activity (Cai Z et al. 2014; Chen X et al. 2014; Dondelinger Y et al. 2014; Hildebrand JM et al. 2014; Su L et al. 2014; Wang H et al. 2014; Tanzer MC et al. 2016). The 4HB domain enables membrane translocation of MLKL and is responsible for the plasma membrane permeabilization that characterizes necroptotic cell death (Chen X et al. 2014; Cai Z et al. 2014; Dondelinger Y. et al. 2014; Hildebrand JM et al. 2014; Petrie EJ et al. 2020). The 4HB domain executioner function is regulated by the C-terminal pseudokinase domain, which serves as a receiver for upstream signals, such as activation loop phosphorylation by RIPK3 (Hildebrand JM et al. 2014; Sun L et al. 2012; Rodriguez DA et al. 2016; Petrie EJ et al. 2018). Studies using mouse:human MLKL chimeras showed that the first brace helix and the adjacent loop (that connect the 4HB to the pseudokinase domain) of MLKL mediate interdomain communication and oligomerisation upon RIPK3-mediated activation of MLKL (Davies KA et al. 2018). RIPK3-mediated phosphorylation is thought to trigger a conformational change within the pseudokinase of MLKL that promotes 4HB domain exposure, enabling MLKL to form oligomers, which are trafficked to the plasma membrane where cell permeabilization occurs (Sun L et al. 2012; Wang H et al. 2014; Petrie EJ et al. 2020; Samson AL et al. 2020). Even though the Reactome annotation shows that 4 molecules of MLKL bind to the RIPK1:RIPK3 oligomer, the exact stoichiometry of the binding and the oligomerization of MLKL has been highly debated (Chen X et al. 2014; Cai Z et al. 2014; Davies KA et al. 2018; Petrie EJ et al. 2018; Petrie EJ 2017). While trimers, tetramers, hexamers were reported in studies with the recombinant MLKL protein, single-cell imaging approaches revealed that endogenous human phosphorylated MLKL assembles into higher order species that are heterogeneous in MLKL stoichiometry (Samson AL et al. 2020). The mechanisms of necroptosis regulation and execution downstream of MLKL remain elusive.
Where:
  (RIPK1:RIPK3)oligomer:4xMLKL = complex of RIP1:RIP3 oligomer, 4 MLKL
Evidence (PubMed): 27999433, 22265413, 30509860, 25220470, 32234780, 24813885, 23612963, 24434512, 24366341, 31553902, 24316671, 32561730, 31712266, 24095729, 32561735, 26024392, 25288762, 24703947, 29445128, 24012422, 22421439, 29930286, 26868910, 23835476
Leads to: step 6

Step 6. RIPK3 phosphorylates MLKL
Inputs: (RIPK1:RIPK3)oligomer:4xMLKL + 8 ATP
Outputs: RIP1:RIP3:MLKL + 8 ADP
Takes place in: cytosol
Catalysed by: (RIPK1:RIPK3)oligomer:4xMLKL, protein serine/threonine kinase activity (active unit: p-S199,227-RIPK3) (EC 2.7.11.-)
Receptor-interacting serine/threonine-protein kinase 3 (RIPK3) was shown to activate mixed lineage kinase domain-like protein (MLKL) by phosphorylation of the threonine 357 (T357) and serine 358 (S358) residues within the kinase-like domain in human MLKL and S345 in mouse MLKL (Sun L et al. 2012: Wang H et al. 2014; Murphy JM et al. 2013; Tanzer MC et al. 2015; Rodriguez DA et al. 2016). The precise mechanism of MLKL activation by RIPK3 is incompletely understood and may vary across species (Davies KA et al. 2020; reviewed by Murphy JM 2020). The pseudokinase domain (psKD) of MLKL is known to engage the kinase domain (KD) of RIPK3, stably in the case of the human system (Sun L et al. 2012; Davies KA et al. 2018; Petrie EJ et al. 2018, 2019a), but transiently in the mouse system (Tanzer MC et al. 2015; Rodriguez DA et al. 2016; Petrie EJ et al. 2019b). The kinase-dead RIPK3 mutants were unable to bind MLKL or mediate TNF-induced necroptosis in human and mouse cells (Sun L et al. 2012; Zhao J et al. 2012; Murphy JM et al. 2013; Chen W et al. 2013). Studies involving knockout of endogenous MLKL in human histiocytic lymphoma U937 and adenocarcinoma HT-29 cells support the idea that activation of MLKL relies on the RIPK3-mediated phosphorylation of T357 and S358 in human MLKL (Petrie EJ et al. 2018). While wild-type human MLKL could reconstitute the necroptotic signaling, both the T357E/S358E phosphomimic and the T357A/S358A phospho-ablating human MLKL constructst blocked necroptosis in MLKL-/- U937 and HT-29 cell lines in the presence of necroptosis stimuli (Petrie EJ et al. 2018). Furthermore, introduction of constructs harboring mutations within the human MLKL pseudoactive site, such as those observed in colon, lung, and endometrial carcinomas and melanoma specimens, into MLKL-/- U937 cells did not promote MLKL's killing activity, but rather delayed the kinetics of cell death following treatment with a necroptosis stimulus (Petrie EJ et al. 2018). Biophysical data suggest that defective MLKL variants are locked in a monomeric conformation, which hampers assembly into higher order oligomers that are responsible for cell death (Petrie EJ et al. 2018). Although wild-type human MLKL robustly bound human RIPK3 kinase domain, no binding was detected for the human MLKL T357E/S358E constructsts (Petrie et al. 2018). These data support the idea that human MLKL activation relies on recruitment to human RIPK3 in cells as a precursor to its activation (Petrie EJ et al. 2019). RIPK3-mediated phosphorylation of human MLKL is thought to trigger a conformational change within the pseudokinase of MLKL that promotes the N-terminal four-helix bundle (4HB) domain exposure, enabling MLKL to form higher order MLKL assemblies which are trafficked to the plasma membrane (Sun L et al. 2012; Wang H et al. 2014; Petrie EJ et al. 2017,2018, 2019; 2020; Samson AL et al. 2020). The phosphorylation of MLKL may induce disengagement of MLKL from RIPK3 followed by translocation to the the plasma membrane where cell permeabilization occurs (Davies KA et al. 2020; Murphy JM 2020). Important to note that the assembly of MLKL into higher order species and the translocation of MLKL oligomers to the plasma membrane are hallmarks of necroptosis (Davies KA et al. 2020; Petrie EJ et al. 2020; Samson AL et al. 2020). This Reactome event shows that 4 molecules of MLKL are bound to RIPK1:RIPK3 oligomer, however the exact stoichiometry of MLKL binding remains unclear (Chen X et al. 2014; Cai Z et al. 2014; Davies KA et al. 2018; Petrie EJ et al. 2018; reviewed by Petrie EJ 2017). Single-cell imaging approaches revealed that endogenous human MLKL assembles on necrosomes into higher order species that are heterogeneous in MLKL stoichiometry (Samson AL et al. 2020). The mechanisms of necroptosis regulation and execution downstream of MLKL remain elusive.
Where:
  RIP1:RIP3:MLKL = complex of 4 p-T357,S358-MLKL, RIP1:RIP3 oligomer
  p-T357,S358-MLKL: with O-phospho-L-serine at 358, O-phospho-L-threonine at 357
Evidence (PubMed): 27999433, 22265413, 30509860, 32234780, 23612963, 31553902, 24366341, 24316671, 32561730, 31712266, 32561735, 26024392, 24703947, 24012422, 29445128, 22421439, 29930286, 26283547, 23835476
Leads to: step 7
Leads on, in another pathway, to: MLKL binds ITCH (in Regulation of necroptotic cell death)

Step 7. MLKL oligomerizes
Inputs: RIP1:RIP3:MLKL
Outputs: RIP1:RIP3:MLKL oligomer
Takes place in: cytosol
Positive regulators: NS1:MLKL (active unit: NS1 dimer) | (RIPK1:RIPK3) oligomer:4xMLKL:IPs (active unit: IP4, IP5, IP6)
Inhibitors (-): RIP1:RIP3:MLKL:ATP (active unit: ATP)
Mixed lineage kinase domain-like protein (MLKL) was found to form oligomers that translocate to and mediate permeabilisation of plasma membrane (Hildebrand JM et al. 2014; Davies KA et al. 2018; Petrie EJ et al. 2018; Samson AL et al. 2020). The oligomerization of MLKL was observed in a variaty of human (colon adenocarcinoma HT-29, FADD-null Jurkat cells, leukemic monocyte lymphoma U937) and mouse cells upon necroptosis induced by (TNF+Smac mimetic+caspase inhibitor z-VAD-FMK) (Cai Z et al. 2014; Chen X et al. 2014; Davies KA et al. 2018; Petrie EJ et al. 2018). The precise oligomeric form of MLKL that mediates plasma membrane disruption has been highly debated (Chen X et al. 2014; Cai Z et al. 2014; Davies KA et al. 2018; Petrie EJ et al. 2018; reviewed by Petrie EJ 2017). Native mass spectrometry (MS) defined the human MLKL oligomer as a tetramer (Petrie EJ et al. 2018). Low-resolution techniques including cross-linking and deuterium exchange MS and small angle X-ray scattering (SAXS) showed that MLKL exists in equilibrium between a monomer and a daisy chain tetramer with the N-terminal four‑helix bundle (4HB) of one monomer binding to the pseudokinase domain (psKD) of another monomer (Petrie EJ et al. 2018). Cys-oxidation under nonreducing conditions and crosslinking analyses detected tetramers and octamers in L929 murine fibroblast and HEK293 cells undergoing TNF-mediated necroptosis, although the relationship of these disulfide crosslinks to MLKL’s killer function remains unknown (Huang D et al. 2017). While trimers, tetramers, hexamers were reported in studies with the recombinant MLKL protein (Cai Z et al. 2014; Chen X et al. 2014; Dondelinger Y et al. 2014; Wang H et al. 2014; Petrie EJ et al. 2018), single-cell imaging approaches revealed that endogenous human phosphorylated MLKL assembles on necrosomes into higher order species that are heterogeneous in MLKL stoichiometry (Samson AL et al. 2020). RIPK3-mediated phosphorylation of MLKL’s pseudokinase domain leads to MLKL switching from an inert to activated state, where exposure of 4HB ‘executioner’ domain leads to cell death (Hildebrand JM et al 2014; Petrie EJ et al. 2018). Following activation, toggling within the MLKL pseudokinase domain promotes 4HB domain disengagement from the pseudokinase domain αC helix and pseudocatalytic loop, to enable formation of a necroptosis-inducing tetramer (Petrie EJ et al. 2018). Despite lacking catalytic activity, the pseudokinase domain of MLKL has retained the ability to bind ATP (Murphy JM et al. 2013, 2014; Petrie EJ et al. 2018). The ATP binding has been shown to negatively regulate MLKL-mediated membrane permeabilization by destabilizing the MLKL tetramers and shifting the tetramer:monomer equilibrium toward the monomeric state (Petrie EJ et al. 2018). The two interdomain helices, termed the ‘brace’ helices, contribute to MLKL oligomerization by connecting phosphorylation of the pseudokinase domain to the release or activation of the 4HB domain executioner function to enable its participation in membrane localisation, permeabilization and cell death (Davies KA et al. 2018). In addition, the autoinhibited N-terminal 4HB of human MLKL is activated by inositol phosphate metabolites IP4, IP5 and IP6 produced by inositol phosphate multikinase (IPMK), inositol tetrakisphosphate kinase 1 (ITPK1) and inositol pentakisphosphate 2-kinase (IPPK) (Dovey CM et al. 2018; McNamara DE et al. 2019). These inositol phosphates promote MLKL-mediated necroptosis through directly binding 4HB domain of MLKL and dissociating its auto-inhibitory region (McNamara DE et al. 2019). Oligomers of MLKL translocate to membrane compartments (Cai Z et al. 2014; Dondelinger Y et al. 2014; Wang H et al. 2014; Hildebrand JM et al. 2014; Davies KA et al. 2018; Petrie EJ et al. 2020; Samson AL et al. 2020). MLKL oligomerization and membrane translocation are hallmarks of the necroptosis pathway, which plays a crucial role in the host defense response against many pathogens (Upton JW et al. 2017). In response, pathogens have developed different strategies to target the host necroptosis machinery (Upton JW et al. 2017; Pearson JC et al. 2017; Petrie EJ et al. 2019; Gaba A et al. 2019).
Even though the stoichiometry of the MLKL oligomerization in the Reactome event depicts MLKL homotetramer, the endogenous MLKL was shown to assemble on necrosomes into higher order species that are heterogeneous in MLKL stoichiometry (Samson AL et al. 2020).
Where:
  RIP1:RIP3:MLKL oligomer = complex of RIP1:RIP3 oligomer, p-T357,S358-MLKL oligomer
  RIP1:RIP3:MLKL:ATP = complex of RIP1:RIP3 oligomer, 4 MLKL:ATP
  MLKL:ATP = complex of MLKL, ATP
  NS1:MLKL = complex of NS1 dimer, MLKL
  NS1 dimer = complex of 2 NS1
  (RIPK1:RIPK3) oligomer:4xMLKL:IPs = complex of RIP1:RIP3:MLKL, IP4, IP5, IP6
  IP4, IP5, IP6 = any of I(1,3,4,5,6)P5, I(1,3,4,6)P4, IP6
  I(1,3,4,5,6)P5 = myo-inositol 1,3,4,5,6-pentakisphosphate(10-)
  I(1,3,4,6)P4 = myo-inositol 1,3,4,6-tetrakisphosphate(8-)
  IP6 = myo-inositol hexakisphosphate(12-)
Evidence (PubMed): 27999433, 27920255, 28085133, 24219132, 32234780, 31031142, 24813885, 29883610, 24366341, 28462524, 31553902, 24316671, 32561730, 30355688, 25288762, 24703947, 29445128, 24012422, 29930286
Leads to: step 8

Step 8. MLKL binds PIPs
Inputs: RIP1:RIP3:MLKL oligomer [cytosol] + PIPs [plasma membrane]
Outputs: RIP1:RIP3:MLKL oligomer:PIPs [plasma membrane]
Inhibitors (-): RIP1:RIP3:MLKL oligomer:FLOT1:FLOT2 [plasma membrane] (active unit: FLOT1:FLOT2) | RIP1:RIP3:MLKL oligomer:PDCD6IP:SDCBP [cytosol] (active unit: PDCD6IP, SDCBP)
Activated by phosphorylation, mixed lineage kinase domain-like protein (MLKL) was found to translocate to the plasma membrane, where MLKL interacts with phosphatidylinositol phosphates (PIPs) via a patch of positively charged amino acids at the surface of a four-helical bundle domain (4HBD) located in its N-terminal region (Dondelinger Y et al. 2014; Wang H et al. 2014; Hildebrand JM et al. 2014; Su L et al. 2014; Quarato G et al. 2016). Interfering with the formation of PI(5)P or PI(4,5)P2 using PIP binders such as PIKfyve (P5i) efficiently inhibited TNF-induced necroptosis in both mouse L929 and the human FADD-null Jurkat cells (Dondelinger Y et al. 2014). In vitro liposome experiments revealed that MLKL induces leakage of PIP- or cardiolipin-containing liposomes suggesting that MLKL may have pore-forming capacities to mediate cell death by membrane's permeabilizing (Dondelinger Y et al. 2014; Wang H et al. 2014; Tanzer MC et al. 2016; Petrie EJ et al. 2018). Liposome permeabilization assays demonstrated that the N-terminal 4HB domain of MLKL compromised membrane integrity, and was more effective on liposomes whose composition resembled that of plasma membranes than on those mimicking mitochondrial membranes (Tanzer MC et al. 2016). One study has proposed the 4HB domain might reorganize in membranes to assemble into ion channels (Xia B et al. 2016); however, this remains to be fully explored in cellular contexts and structurally. Other studies implicated MLKL in engaging mitochondrial membranes to provoke mitochondrial fission or promote ion channel activity (Cai Z et al. 2014), although subsequent studies have discounted these possibilities (Murphy JM et al. 2013; Tait SW et al. 2013; Moujalled DM et al. 2014; Wang H et al. 2014; reviewd by Murphy JM 2020). Studies in human cell lines suggest that upon induction of necroptosis MLKL shifts to the plasma membrane and membranous organelles such as mitochondria, lysosome, endosome and ER (Wang H et al. 2014), but MLKL trafficking via a Golgi-microtubule-actin-dependent mechanism facilitates plasma membrane accumulation of MLKL, where membrane disruption causes death (Samson AL et al. 2020). Based on studies showing that the 4HB domain can permeabilize membranes in vitro (Dondelinger Y et al. 2014; Su L et al. 2014; Wang H et al. 2014; Tanzer MC et al. 2016; Petrie EJ et al. 2018), it is thought that MLKL kills cells via direct action on the plasma membrane (Murphy JM 2020).
Various studies showed that the endosomal sorting complexes required for transport (ESCRT) pathway can remove phosphorylated MLKL-containing membrane vesicles from cells undergoing necroptosis, thereby attenuating the cell death process (Gong YN et al. 2017; Yoon S et al. 2017; Zargarian S et al. 2017; Fan W et al. 2019). The ESCRT-associated proteins, programmed cell death 6-interacting protein (PDCD6IP or ALG-2-interacting protein X, ALIX) and syntenin-1 (SDCBP), were found to antagonize MLKL-mediated plasma membrane alteration (Fan W et al. 2019). In addition, flotillin-mediated endocytosis was proposed to suppress necroptosis by removing MLKL from the plasma membrane and redirecting it for lysosomal degradation (Fan W et al. 2019).
Where:
  PIPs = any of PIP3, PIP2, PI4P
  PIP3 = 1-phosphatidyl-1D-myo-inositol 3,4,5-trisphosphate(7-)
  PIP2 = 1-phosphatidyl-1D-myo-inositol 4,5-bisphosphate(5-)
  PI4P = 1-phosphatidyl-1D-myo-inositol 4-phosphate
  RIP1:RIP3:MLKL oligomer:PIPs = complex of RIP1:RIP3:MLKL oligomer, PIPs
  RIP1:RIP3:MLKL oligomer:FLOT1:FLOT2 = complex of RIP1:RIP3:MLKL oligomer, FLOT1:FLOT2
  FLOT1:FLOT2 = complex of FLOT1, FLOT2
  RIP1:RIP3:MLKL oligomer:PDCD6IP:SDCBP = complex of RIP1:RIP3:MLKL oligomer, PDCD6IP, SDCBP
Evidence (PubMed): 24316671, 25220470, 28650960, 28666573, 31138766, 24813885, 26853145, 24703947, 28388412

Members (sub-pathways included) (32): BIRC2, BIRC3, CASP8, CDC37, CFLAR, FADD, FAS, FASLG, FLOT1, FLOT2, HSP90AA1, ITCH, MLKL, OGT, PDCD6IP, PELI1, PRKN, RIPK1, RIPK3, RPS27A, SDCBP, STUB1, TNFRSF10A, TNFRSF10B, TNFSF10, TRADD, TRAF2, UBA52, UBB, UBC, UBE2L3, XIAP
Human alphaherpesvirus 1 strain 17 genes: RIR1
Influenza A virus (A/Puerto Rico/8/1934(H1N1)) genes: NS